4-hydroxyproline epimerase
EC 5.1.1.8
Class: Isomerases > Racemases and epimerases > Acting on amino acids and derivatives
Systematic name: 4-hydroxyproline 2-epimerase
Also called: hydroxyproline epimerase; hydroxyproline 2-epimerase; L-hydroxyproline epimerase

[Reaction]
- trans-4-hydroxy-L-proline = cis-4-hydroxy-D-proline

[Reactions in KEGG]
- Hydroxyproline <=> cis-4-Hydroxy-D-proline (R03296)

[Substrates]
- trans-4-hydroxy-L-proline

[Products]
- cis-4-hydroxy-D-proline

[Pathways]
- D-Amino acid metabolism (map00470)
- Metabolic pathways (map01100)

[Comment]
- Also interconverts trans-4-hydroxy-D-proline and cis-4-hydroxy-L-proline.

[Orthologs]
- 4-hydroxyproline epimerase (lhpA, K12658)

[History]
- EC 5.1.1.8 created 1965, modified 1983

[References]
- ADAMS E and NORTON IL. PURIFICATION AND PROPERTIES OF INDUCIBLE HYDROXYPROLINE 2-EPIMERASE FROM PSEUDOMONAS. J Biol Chem 239:1525-35 (1964) PMID:14189888
